EC 2.7.7.50: mRNA guanylyltransferase (BRENDA) (part 2 of 4)
Reaction: GTP + (5')ppPur-mRNA = diphosphate + G(5')pppPur-mRNA

Substrates and products (continued):
- GTP + pp(5')RNA <=> G(5')ppp(5')RNA + diphosphate (GMP is linked to the enzyme via a phosphoamide bond to the epsilon-amino group of Lys70; product: guanosine residue linked 5' through three phosphates to the 5' position of the terminal residue); Saccharomyces cerevisiae [Fresco 1994]
- GTP + pp(5')RNA <=> G(5')ppp(5')RNA + diphosphate (GMP is linked to the enzyme via a phosphoamide bond; product: guanosine residue linked 5' through three phosphates to the 5' position of the terminal residue); bluetongue virus serotype 10, Autographa californica nucleopolyhedrovirus, Mammalian orthoreovirus 3, Mammalian orthoreovirus 3 Dearing [Martinez-Costas 1998, Guarino 1998, Luongo 2000]
- GTP + pp(5')RNA <=> G(5')ppp(5')RNA + diphosphate (enzyme can transfer its bound GMP to GDP; product: guanosine residue linked 5' through three phosphates to the 5' position of the terminal residue); Mammalian orthoreovirus 3, Mammalian orthoreovirus 3 Dearing [Luongo 2000]
- GTP + pp(5')RNA <=> G(5')ppp(5')RNA + diphosphate (formation of a covalent intermediate enzyme-GMP; product: guanosine residue linked 5' through three phosphates to the 5' position of the terminal residue); Autographa californica nucleopolyhedrovirus, Mammalian orthoreovirus 3, Mammalian orthoreovirus 3 Dearing [Guarino 1998, Luongo 2000]
- GTP + pp(5')RNA <=> G(5')ppp(5')RNA + diphosphate (no apparent base specificity for the penultimate nucleotide, a variety of synthetic homoribopolymers and naturally occuring mRNAs are effective substrates, vaccinia virus; product: guanosine residue linked 5' through three phosphates to the 5' position of the terminal residue); Vaccinia virus [Shuman 1982]
- GTP + pp(5')RNA <=> G(5')ppp(5')RNA + diphosphate (product: guanosine residue linked 5' through three phosphates to the 5' position of the terminal residue); Vaccinia virus, Homo sapiens [Martin 1976, Venkatesan 1980]
- GTP + pp(5')RNA <=> G(5')ppp(5')RNA + diphosphate (reversible formation of a covalent intermediate enzyme-GMP; product: guanosine residue linked 5' through three phosphates to the 5' position of the terminal residue); Mammalian orthoreovirus 3, Mammalian orthoreovirus 3 Dearing, Saccharomyces cerevisiae, bluetongue virus serotype 10 [Mao 1991, Fresco 1994, Martinez-Costas 1998]
- GTP + pp(5')RNA <=> G(5')ppp(5')RNA + diphosphate (specific for GTP; product: guanosine residue linked 5' through three phosphates to the 5' position of the terminal residue); Vaccinia virus, Autographa californica nucleopolyhedrovirus [Martin 1975b, Shuman 1982, Guarino 1998]
- GTP + pp(5')RNA <=> G(5')ppp(5')RNA + diphosphate (the acceptor is diphosphate terminated poly(A); product: guanosine residue linked 5' through three phosphates to the 5' position of the terminal residue); Homo sapiens, Vaccinia virus [Shuman 1982]
- GTP + pp(5')RNA <=> G(5')ppp(5')RNA + diphosphate (the forward guanylylation reaction of the capping enzyme is in equilibrium with the reverse diphosphorolysis reaction, in which diphosphate attacks the enzyme-GMP complex to regenerate GMP); Cyanidioschyzon merolae, Cyanidioschyzon merolae CMA035C [Hausmann 2005]
- GTP + pp(5')RNA <=> G(5')ppp(5')RNA + diphosphate (the forward guanylylation reaction of the capping enzyme is in equilibrium with the reverse pyrophosphorolysis reaction, in which diphosphate attacks the enzyme-GMP complex to regenerate GMP); Giardia intestinalis [Hausmann 2005]
- GTP + pp(5')RNA => G(5')ppp(5')RNA + diphosphate (formation of a covalent intermediate enzyme-GMP; product: guanosine residue linked 5' through three phosphates to the 5' position of the terminal residue); Saccharomyces cerevisiae [Wang 1984, Itoh 1983]
- GTP + pp(5')RNA => G(5')ppp(5')RNA + diphosphate (the acceptor is diphosphate terminated poly(A); product: guanosine residue linked 5' through three phosphates to the 5' position of the terminal residue); Homo sapiens [Shuman 1982]
- GTP + ppApG <=> G(5')ppp(5')ApG + diphosphate (product: guanosine residue linked 5' through three phosphates to the 5' position of the terminal residue); Vaccinia virus [Shuman 1982]
- GTP + ppGpC => G(5')ppp(5')GpC + diphosphate; Homo sapiens, Saccharomyces cerevisiae [Shuman 1982, Itoh 1984b]
- GTP + ppGpC => G(5')ppp(5')GpC + diphosphate (product: guanosine residue linked 5' through three phosphates to the 5' position of the terminal residue); Vaccinia virus [Shuman 1982]
- GTP + ppp(5')ApG <=> G(5')pppp(5')ApG + diphosphate (product: guanosine residue linked 5' through four phosphates to the 5' position of the terminal residue); Vaccinia virus [Shuman 1982]
- GTP + ppp(5')ApG => G(5')pppp(5')ApG + diphosphate; Homo sapiens [Shuman 1982]
- GTP + ppp(5')ApGp -> G(5')pppp(5')ApGp + diphosphate (product: guanosine residue linked 5' through four phosphates to the 5' position of the terminal residue); Homo sapiens [Vankatesan 1990]
- GTP + ppp(5')RNA -> G(5')pppp(5')RNA + diphosphate; Saccharomyces cerevisiae [Itoh 1984b]
- GTP + ppp(5')RNA -> G(5')pppp(5')RNA + diphosphate (product: guanosine residue linked 5' through four phosphates to the 5' position of the terminal residue); Saccharomyces cerevisiae [Wang 1984]
- GTP + ppp(5')RNA <=> G(5')pppp(5')RNA + diphosphate (specifically requires 5'-triphosphate-terminated RNA chains); Vaccinia virus [Monroy 1978b]
- GTP + pppGpCpC <=> G(5')pppp(5')GpCpC + diphosphate (product: guanosine residue linked 5' through four phosphates to the 5' position of the terminal residue); Rattus norvegicus [Shuman 1982]
- GTP + RNA -> ?; Vaccinia virus [Myette 1996]
- GTP + termini of 5'-triphosphate poly(A) -> ?; Vaccinia virus [Monroy 1978b]
- GTPgammaS + pp(5')RNA -> ? (no activity); Autographa californica nucleopolyhedrovirus [Guarino 1998]
- GTPgammaS + pp(5')RNA <=> ?; Vaccinia virus [Shuman 1982]
- ITP + pp(5')RNA -> I(5')ppp(5')RNA + diphosphate (1.3fold efficiency compared with substrate GTP); Paramecium bursaria Chlorella virus 1 [Issur 2013]
- ITP + pp(5')RNA => I(5')ppp(5')RNA + diphosphate (product: inosine residue linked 5' through three phosphates to the 5' position of the terminal residue); Homo sapiens [Shuman 1982, Vankatesan 1990]
- N1-methyl-GTP + pp(5')RNA -> N1-methyl-G(5')ppp(5')RNA + diphosphate (1.1fold efficiency compared with substrate GTP); Paramecium bursaria Chlorella virus 1 [Issur 2013]
- NAD(H) + H2O -> AMP + NMN(H) (c.f. 3.6.1.22. The enzyme is not very efficient in hydrolyzing NAD); Escherichia coli [Hoefer 2016]
- O6-methyl-GTP + pp(5')RNA -> O6-methyl-G(5')ppp(5')RNA + diphosphate (0.48fold efficiency compared with substrate GTP); Paramecium bursaria Chlorella virus 1 [Issur 2013]
- pppG + ppp(5')A(pA)n -> ?; Vaccinia virus [Monroy 1978b]

Metals and ions:
- Ca2+, Cu2+, and Zn2+ do not support the activity at 2 mM; Trypanosoma brucei [Takagi 2007]
- Cd2+, Ca2+, and Zn2+ are less effective, no activity with Cu2+; Acanthamoeba polyphaga Mimivirus [Benarroch 2008]
- no activation by Ca2+ or Zn2+; Vaccinia virus [Shuman 1982]
- requirement for divalent cations; Bos taurus, Mus musculus, Autographa californica nucleopolyhedrovirus [Nishikawa 1982, Ho 1998a, Guarino 1998]
- Ca2+ (can partially replace Mg2+ in activation); Vaccinia virus [Monroy 1978b]
- Co2+ (30% of the activity with Mg2+); Acanthamoeba polyphaga Mimivirus [Benarroch 2008]
- K+ (stimulates, maximal activation at 6 mM KCl); Vaccinia virus [Monroy 1978b]
- Mg2+; Vaccinia virus, Saccharomyces cerevisiae, Paramecium bursaria Chlorella virus 1 [Myette J.R.; Niles E.G. 1996, Itoh 1984a, Souliere 2008]
- Mg2+ (10 mM used in assay conditions); Escherichia coli [Hoefer 2016]
- Mg2+ (25% of the activity with Mn2+); Homo sapiens [Shuman 1982]
- Mg2+ (both reaction steps are dependent on divalent metal ions); Acanthamoeba polyphaga Mimivirus [Benarroch 2008]
- Mg2+ (can partially replace Mn2+ in activation); Homo sapiens, Rattus norvegicus, Triticum aestivum [Shuman 1982, Keith 1982, Venkatesan 1980]
- Mg2+ (enzyme-GMP intermediate formation is strictly dependent on divalent cations, satisfied by Mn2+ or Mg2+, Mn2+ is slightly preferred); Mus musculus, Autographa californica nucleopolyhedrovirus [Ho 1998a, Guarino 1998]
- Mg2+ (magnesium binding likely activates the lysine nucleophile by increasing its acidity and by biasing the deprotonated nucleophile into conformations conducive to intermediate formation); Paramecium bursaria Chlorella virus 1 [Swift 2012]
- Mg2+ (maximal activity at 0.5 mM); Saccharomyces cerevisiae [Itoh 1983]
- Mg2+ (maximal activity at 0.5-2 mM); Vaccinia virus [Monroy 1978b]
- Mg2+ (maximal activity at 2-5 mM); Homo sapiens [Venkatesan 1980]
- Mg2+ (maximal activity at 3 mM); Saccharomyces cerevisiae [Itoh 1984b]
- Mg2+ (maximal at 20-40 mM, LEF-4 subunit); Autographa californica nucleopolyhedrovirus [Guarino 1998]
- Mg2+ (optimal at 5-10 mM); Mus musculus [Ho 1998a]
- Mg2+ (required); Vaccinia virus, Homo sapiens, Saccharomyces cerevisiae, Kluyveromyces lactis, Banna virus, Trypanosoma brucei [Martin 1975b, Ensinger 1975, Shuman 1982, Shuman 1990b, Itoh 1984b, Itoh 1983, Monroy 1978b, Tiggemann 2001, Jaafar 2005, Takagi 2007]
- Mn2+ (10% of the activity with Mg2+); Saccharomyces cerevisiae [Itoh 1984b]
- Mn2+ (11% of the activity with Mg2+); Vaccinia virus [Martin 1975b]
- Mn2+ (30% of the activity with Mg2+); Acanthamoeba polyphaga Mimivirus [Benarroch 2008]
- Mn2+ (Mn2+ is a more effective cofactor than Mg2+ at concentrations below 0.5 mM but is progressively less at higher concentrations); Trypanosoma brucei [Takagi 2007]
- Mn2+ (can partially replace Mg2+ in activation); Vaccinia virus, Homo sapiens, Rattus norvegicus, Saccharomyces cerevisiae [Martin 1975b, Ensinger 1975, Shuman 1982, Itoh 1984b, Monroy 1978b]
- Mn2+ (enzyme-GMP intermediate formation is strictly dependent on divalent cations, satisfied by Mn2+ or Mg2+, Mn2+ is slightly preferred); Mus musculus, Autographa californica nucleopolyhedrovirus [Ho 1998a, Guarino 1998]
- Mn2+ (inhibits in presence of Mg2+); Saccharomyces cerevisiae [Itoh 1984b]
- Mn2+ (maximal activity at 1 mM); Saccharomyces cerevisiae [Itoh 1984b]
- Mn2+ (maximal activity at 2 mM); Homo sapiens [Shuman 1982, Venkatesan 1980]
- Mn2+ (maximal at 5 mM, LEF-4 subunit); Autographa californica nucleopolyhedrovirus [Guarino 1998]
- Mn2+ (optimal at 1-2 mM); Mus musculus [Ho 1998a]
- Mn2+ (required); Homo sapiens, Rattus norvegicus, Triticum aestivum [Shuman 1982, Keith 1982, Venkatesan 1980]
- Na+ (stimulates, maximal activation at 50-75 mM NaCl); Vaccinia virus [Monroy 1978b]
- Zn2+ (contains zinc); Escherichia coli [Hoefer 2016]

Activators (+):
- bovine serum albumin (stimulates); Vaccinia virus [Monroy 1978b]
- RNA 5'-triphosphatase (binding in the capping enzyme complex stimulates the mRNA guanylyltransferase by 10fold, icreases affinity for GTP); Saccharomyces cerevisiae [Ho 1998b]
- S-adenosylmethionine (stimulates up to 2fold); Vaccinia virus [Shuman 1982]

Inhibitors (-):
- no inhibition by S-adenosylmethionine and S-adenosylhomocysteine; Homo sapiens [Shuman 1982]
- no inhibition by alpha-amanitin; Homo sapiens [Groner 1978]
- 2'-fluoro-2'-deoxy-GTP; Paramecium bursaria Chlorella virus 1 [Issur 2013]
- 2-amino-6-chloropurine-ribose triphosphate; Paramecium bursaria Chlorella virus 1 [Issur 2013]
- 3'-deoxy-GTP; Paramecium bursaria Chlorella virus 1 [Issur 2013]
- 3'-O-Methyl-GTP; Paramecium bursaria Chlorella virus 1 [Issur 2013]
- 3-[(5Z)-5-(2,3-dichlorobenzylidene)-4-oxo-2-thioxo-1,3-thiazolidin-3-yl]propanoic acid; Dengue virus, Yellow fever virus [Stahla-Beek 2012]
- 3-[(5Z)-5-(2,4-dichlorobenzylidene)-4-oxo-2-thioxo-1,3-thiazolidin-3-yl]propanoic acid; Dengue virus, Yellow fever virus [Stahla-Beek 2012]
- 3-[(5Z)-5-(4-tert-butylbenzylidene)-4-oxo-2-thioxo-1,3-thiazolidin-3-yl]propanoic acid (compound shows significant antiviral activity in a dengue virus subgenomic replicon assay and is able to reduce the replication of infectious West Nile virus and yellow fever virus in cell culture with low toxicity); Dengue virus, Yellow fever virus [Stahla-Beek 2012]
- 6-methylthio-GTP; Paramecium bursaria Chlorella virus 1 [Issur 2013]
- 6-thio-GTP; Paramecium bursaria Chlorella virus 1 [Issur 2013]
- 7-methyl-GTP; Chikungunya virus [Bullard-Feibelman 2016]
- 8-bromo-GTP; Paramecium bursaria Chlorella virus 1 [Issur 2013]
- 8-iodoGTP; Paramecium bursaria Chlorella virus 1 [Issur 2013]
- [(5Z)-4-oxo-5-(4-phenoxybenzylidene)-2-thioxo-1,3-thiazolidin-3-yl]acetic acid; Dengue virus, Yellow fever virus [Stahla-Beek 2012]
- [(5Z)-5-(3,5-diiodo-2-methoxybenzylidene)-4-oxo-2-thioxo-1,3-thiazolidin-3-yl]acetic acid; Dengue virus, Yellow fever virus [Stahla-Beek 2012]
- [(5Z)-5-[4-(benzyloxy)benzylidene]-4-oxo-2-thioxo-1,3-thiazolidin-3-yl]acetic acid; Dengue virus, Yellow fever virus [Stahla-Beek 2012]
- ATP; Chikungunya virus [Bullard-Feibelman 2016]
- Co2+ (above 0.1 mM); tobacco mosaic virus [Dunigan 1990]
- ddGTP; Chikungunya virus [Bullard-Feibelman 2016]
- diphosphate; Vaccinia virus, Homo sapiens [Martin 1975b, Shuman 1982]
- diphosphate (50% at 0.005 mM, complete at 0.05 mM); Triticum aestivum, Homo sapiens [Keith 1982, Vankatesan 1990]
- diphosphate (95% inhibition at 0.5 mM); Trypanosoma brucei [Takagi 2007]
- diphosphate (strong product inhibition); Vaccinia virus [Shuman 1982]
- EDTA; tobacco mosaic virus [Dunigan 1990]
- GpppA; Chikungunya virus [Bullard-Feibelman 2016]
- GTP; Chikungunya virus, Paramecium bursaria Chlorella virus 1 [Bullard-Feibelman 2016, Issur 2013]
- hydrogen peroxide (inactivates the enzyme directly through irreversible oxidation of Cys126); Homo sapiens [Mullen 2017]
- ITP; Chikungunya virus, Paramecium bursaria Chlorella virus 1 [Bullard-Feibelman 2016, Issur 2013]
- mizoribine 5'-phosphate (compound can inhibit the formation of the RNA cap structure catalyzed by human capping enzyme. In the presence of mizoribine 5'-phosphate, the RNA 5'-triphosphatase activity appears to be relatively unaffected while the RNA guanylyltransferase activity is inhibited. Mizoribine 5'-phosphate is a non-competitive inhibitor that likely targets an allosteric site); Homo sapiens [Picard-Jean 2013]
- Mn2+ (can partially replace Mg2+ in activation, inhibits in presence of Mg2+); Saccharomyces cerevisiae [Itoh 1984b]
- N-ethylmaleimide; Homo sapiens [Shuman 1982]
- N1-methyl-GTP; Paramecium bursaria Chlorella virus 1 [Issur 2013]
- NaCl (90% inhibition at 0.3 M); Vaccinia virus [Shuman 1982]
- O6-methyl-GTP; Paramecium bursaria Chlorella virus 1 [Issur 2013]
- phosphate (above 20 mM); Vaccinia virus [Shuman 1982]
- phosphate (weak); Triticum aestivum [Keith 1982]
- ribavirin triphosphate (concentration 200fold more than the GTP input, 50% inhibition); Vaccinia virus [Bougie 2004b]
- sodium phosphonoformate (foscarnet, inhibition of the formation of the covalent intermediate at 5 mM); Paramecium bursaria Chlorella virus 1 [Souliere 2008]
- tetrapotassium diphosphate (inhibition of the formation of the covalent intermediate at 5 mM); Paramecium bursaria Chlorella virus 1 [Souliere 2008]
- XTP; Chikungunya virus [Bullard-Feibelman 2016]
- Zn2+ (above 10 mM); tobacco mosaic virus [Dunigan 1990]

Ki:
- inhibition kinetic analysis of both steps of forward and reverse reactions, overview; Paramecium bursaria Chlorella virus 1 [Souliere 2008]
- 0.0015 mM for [(5Z)-5-(3,5-diiodo-2-methoxybenzylidene)-4-oxo-2-thioxo-1,3-thiazolidin-3-yl]acetic acid (37°C, pH not specified in the publication); Dengue virus [Stahla-Beek 2012]
- 0.0029 mM for [(5Z)-5-[4-(benzyloxy)benzylidene]-4-oxo-2-thioxo-1,3-thiazolidin-3-yl]acetic acid (37°C, pH not specified in the publication); Dengue virus [Stahla-Beek 2012]
- 0.004 mM for [(5Z)-4-oxo-5-(4-phenoxybenzylidene)-2-thioxo-1,3-thiazolidin-3-yl]acetic acid (37°C, pH not specified in the publication); Dengue virus [Stahla-Beek 2012]
- 0.0044 mM for [(5Z)-5-[4-(benzyloxy)benzylidene]-4-oxo-2-thioxo-1,3-thiazolidin-3-yl]acetic acid (37°C, pH not specified in the publication); Yellow fever virus [Stahla-Beek 2012]
- 0.0046 mM for [(5Z)-5-(3,5-diiodo-2-methoxybenzylidene)-4-oxo-2-thioxo-1,3-thiazolidin-3-yl]acetic acid (37°C, pH not specified in the publication); Yellow fever virus [Stahla-Beek 2012]
- 0.0075 mM for 3-[(5Z)-5-(4-tert-butylbenzylidene)-4-oxo-2-thioxo-1,3-thiazolidin-3-yl]propanoic acid (37°C, pH not specified in the publication); Dengue virus [Stahla-Beek 2012]
- 0.0077 mM for [(5Z)-4-oxo-5-(4-phenoxybenzylidene)-2-thioxo-1,3-thiazolidin-3-yl]acetic acid (37°C, pH not specified in the publication); Yellow fever virus [Stahla-Beek 2012]
- 0.009 mM for 3-[(5Z)-5-(2,4-dichlorobenzylidene)-4-oxo-2-thioxo-1,3-thiazolidin-3-yl]propanoic acid (37°C, pH not specified in the publication); Yellow fever virus [Stahla-Beek 2012]
- 0.0095 mM for 3-[(5Z)-5-(4-tert-butylbenzylidene)-4-oxo-2-thioxo-1,3-thiazolidin-3-yl]propanoic acid (37°C, pH not specified in the publication); Yellow fever virus [Stahla-Beek 2012]
- 0.0098 mM for 3-[(5Z)-5-(2,4-dichlorobenzylidene)-4-oxo-2-thioxo-1,3-thiazolidin-3-yl]propanoic acid (37°C, pH not specified in the publication); Dengue virus [Stahla-Beek 2012]
- 0.0099 mM for 3-[(5Z)-5-(2,3-dichlorobenzylidene)-4-oxo-2-thioxo-1,3-thiazolidin-3-yl]propanoic acid (37°C, pH not specified in the publication); Dengue virus [Stahla-Beek 2012]
- 0.016 mM for 3-[(5Z)-5-(2,3-dichlorobenzylidene)-4-oxo-2-thioxo-1,3-thiazolidin-3-yl]propanoic acid (37°C, pH not specified in the publication); Yellow fever virus [Stahla-Beek 2012]

IC50:
- 0.0026 mM for 3-[(5Z)-5-(2,4-dichlorobenzylidene)-4-oxo-2-thioxo-1,3-thiazolidin-3-yl]propanoic acid (37°C, pH not specified in the publication); Yellow fever virus, Dengue virus [Stahla-Beek 2012]
- 0.0069 mM for [(5Z)-5-(3,5-diiodo-2-methoxybenzylidene)-4-oxo-2-thioxo-1,3-thiazolidin-3-yl]acetic acid (37°C, pH not specified in the publication); Yellow fever virus, Dengue virus [Stahla-Beek 2012]
- 0.0073 mM for 3-[(5Z)-5-(4-tert-butylbenzylidene)-4-oxo-2-thioxo-1,3-thiazolidin-3-yl]propanoic acid (37°C, pH not specified in the publication); Yellow fever virus, Dengue virus [Stahla-Beek 2012]
- 0.0078 mM for [(5Z)-5-[4-(benzyloxy)benzylidene]-4-oxo-2-thioxo-1,3-thiazolidin-3-yl]acetic acid (37°C, pH not specified in the publication); Yellow fever virus, Dengue virus [Stahla-Beek 2012]
- 0.0088 mM for [(5Z)-4-oxo-5-(4-phenoxybenzylidene)-2-thioxo-1,3-thiazolidin-3-yl]acetic acid (37°C, pH not specified in the publication); Yellow fever virus, Dengue virus [Stahla-Beek 2012]
- 0.08 mM for N1-methyl-GTP (IC50 value for formation of enzyme-GMP-complex, pH 7.5, 30°C); Paramecium bursaria Chlorella virus 1 [Issur 2013]
- 0.1 mM for GTP (IC50 value for formation of enzyme-GMP-complex, pH 7.5, 30°C); Paramecium bursaria Chlorella virus 1 [Issur 2013]
- 0.15 mM for 3'-deoxy-GTP (IC50 value for formation of enzyme-GMP-complex, pH 7.5, 30°C); Paramecium bursaria Chlorella virus 1 [Issur 2013]
- 0.15 mM for O6-methyl-GTP (IC50 value for formation of enzyme-GMP-complex, pH 7.5, 30°C); Paramecium bursaria Chlorella virus 1 [Issur 2013]
- 0.1557 mM for 3-[(5Z)-5-(2,3-dichlorobenzylidene)-4-oxo-2-thioxo-1,3-thiazolidin-3-yl]propanoic acid (37°C, pH not specified in the publication); Yellow fever virus, Dengue virus [Stahla-Beek 2012]
- 0.16 mM for 2-amino-6-chloropurine-ribose triphosphate (IC50 value for formation of enzyme-GMP-complex, pH 7.5, 30°C); Paramecium bursaria Chlorella virus 1 [Issur 2013]
- 0.22 mM for 6-thio-GTP (IC50 value for formation of enzyme-GMP-complex, pH 7.5, 30°C); Paramecium bursaria Chlorella virus 1 [Issur 2013]
- 0.34 mM for ITP (IC50 value for formation of enzyme-GMP-complex, pH 7.5, 30°C); Paramecium bursaria Chlorella virus 1 [Issur 2013]
- 0.42 mM for 8-iodoGTP (IC50 value for formation of enzyme-GMP-complex, pH 7.5, 30°C); Paramecium bursaria Chlorella virus 1 [Issur 2013]
- 0.43 mM for 6-methylthio-GTP (IC50 value for formation of enzyme-GMP-complex, pH 7.5, 30°C); Paramecium bursaria Chlorella virus 1 [Issur 2013]
- 0.45 mM for 3'-O-Methyl-GTP (IC50 value for formation of enzyme-GMP-complex, pH 7.5, 30°C); Paramecium bursaria Chlorella virus 1 [Issur 2013]
- 1.4 mM for 2'-fluoro-2'-deoxy-GTP (IC50 value for formation of enzyme-GMP-complex, pH 7.5, 30°C); Paramecium bursaria Chlorella virus 1 [Issur 2013]
- 1.5 mM for 8-bromo-GTP (IC50 value for formation of enzyme-GMP-complex, pH 7.5, 30°C); Paramecium bursaria Chlorella virus 1 [Issur 2013]

KM:
- half-maximal guanylylation is achieved at 0.00009 mM GTP; Giardia intestinalis, Cyanidioschyzon merolae [Hausmann 2005]
- kinetic analysis of forward and reverse reactions by real-time fluorescence spectroscopy and radioactive kinetic assays, thermodynamics, overview; Paramecium bursaria Chlorella virus 1 [Souliere 2008]
- kinetics; Acanthamoeba polyphaga Mimivirus [Benarroch 2008]
- 0.000014 mM for pp(5')A(pA)n (pH 7.9, 37°C); Triticum aestivum [Keith 1982]
- 0.000019 mM for diphosphate-ended poly(A) (pH 7.5, 37°C); Homo sapiens [Vankatesan 1990]
- 0.00014 mM for lambdac17RNA (pH 7.5, 37°C); Homo sapiens [Vankatesan 1990]
- 0.0002 mM for termini of 5'-triphosphate poly(A) (pH 7.8, 37°C); Vaccinia virus [Monroy 1978b]
- 0.00025 mM for RNA (pH 8.0, 37°C, guanylyltransferase activity, holoenzyme capping enzyme); Vaccinia virus [Myette 1996]
- 0.000285 mM for pp(5')ApGp (pH 7.5, 37°C); Homo sapiens [Vankatesan 1990]
- 0.000285 mM for pp(5')ApGp (pH 7.8, 37°C); Homo sapiens [Shuman 1982]
- 0.0003 mM for RNA (pH 8.0, 37°C, guanylyltransferase activity, D1R domain, residues 1-545); Vaccinia virus [Myette 1996]
- 0.0005 mM for pp(5')GCC(A2,U2G)n (2 Km values: 0.0005 and 0.004 mM, pH 7.0, 37°C); Saccharomyces cerevisiae [Itoh 1984b]
- 0.0011 mM for GTP (pH 7.5, 37°C); Homo sapiens [Vankatesan 1990]
- 0.0027 mM for GTP (pH 7.9, 37°C); Triticum aestivum [Keith 1982]
- 0.004 mM for pp(5')GCC(A2,U2G)n (2 Km values: 0.0005 and 0.004 mM, pH 7.0, 37°C); Saccharomyces cerevisiae [Itoh 1984b]
- 0.013 mM for GTP (pH 8.0, 37°C, guanylyltransferase activity, holoenzyme capping enzyme); Vaccinia virus [Myette 1996]
- 0.015 mM for GTP (pH 7.8, 37°C); Vaccinia virus [Shuman 1982]
- 0.0155 mM for GTP (pH 8.0, 37°C, guanylyltransferase activity, D1R domain, residues 1-545); Vaccinia virus [Myette 1996]
- 0.017 mM for GTP (pH 7.8, 37°C); Vaccinia virus [Monroy 1978b]
- 0.019 mM for diphosphate terminated poly(A) with an average chain length of 2000 nucleotides; Homo sapiens [Shuman 1982]
- 2 mM for diphosphate (pH 7.0, 37°C); Saccharomyces cerevisiae [Itoh 1984b]

kcat:
- 0.0147 s-1 for RNA (pH 8.0, 37°C, guanylyltransferase activity, D1R domain, residues 1-545); Vaccinia virus [Myette 1996]
- 0.0187 s-1 for RNA (pH 8.0, 37°C, guanylyltransferase activity, holoenzyme capping enzyme); Vaccinia virus [Myette 1996]
- 0.0233 s-1 for GTP (pH 8.0, 37°C, guanylyltransferase activity, holoenzyme capping enzyme); Vaccinia virus [Myette 1996]
- 0.0267 s-1 for GTP (pH 8.0, 37°C, guanylyltransferase activity, D1R domain, residues 1-545); Vaccinia virus [Myette 1996]

Specific activity:
- 0.00003 µmol/min/mg (purified enzyme); Saccharomyces cerevisiae, Bos taurus [Wang 1984, Nishikawa 1982]
- 0.000064 µmol/min/mg (purified enzyme); Vaccinia virus [Martin 1975a]
- 0.000066 µmol/min/mg; Homo sapiens [Venkatesan 1980]
- 0.00007 µmol/min/mg (purified enzyme); Homo sapiens [Venkatesan 1980]
- 0.00027 µmol/min/mg; Vaccinia virus [Shuman 1990b]
- 0.0042 µmol/min/mg (purified mutant, residues 1-545, D1R domain mutant, ATPase activity); Vaccinia virus [Myette 1996]
- 0.00723 µmol/min/mg (purified enzyme); Saccharomyces cerevisiae [Itoh 1984a]
- 0.03 µmol/min/mg (purified enzyme); Vaccinia virus [Monroy 1978a]
- 2.58 µmol/min/mg (purified recombinant enzyme); Vaccinia virus [Shuman 1990a]
- 7.27 µmol/min/mg (purified enzyme); Saccharomyces cerevisiae [Itho 1987]

References:
[Myette J.R.; Niles E.G. 1996] Myette J.R.; Niles E.G. Characterization of the vaccinia virus RNA 5¦-triphosphatase and nucleoside triphosphate phosphohydrolase activities (1996), J. Biol. Chem., 271, 11945-11952.
[Martin 1975a] Martin, S.A.; Paoletti, E.; Moss, B. Purification of mRNA guanylyltransferase and mRNA (guanine-7-) methyltransferase from vaccinia virions (1975), J. Biol. Chem., 250, 9322-9329.
[Martin 1975b] Martin, S.A.; Moss, B. Modification of RNA by mRNA guanylyltransferase and mRNA (guanine-7-)methyltransferase from vaccinia virions (1975), J. Biol. Chem., 250, 9330-9335.
[Ensinger 1975] Ensinger, M.J.; Martin, S.A.; Paoletti, E.; Moss, B. Modification of the 5-terminus of mRNA by soluble guanylyl and methyl transferases from vaccinia virus (1975), Proc. Natl. Acad. Sci. USA, 72, 2525-2529.
[Martin 1976] Martin, S.A.; Moss, B. mRNA guanylyltransferase and mRNA (guanine-7-)-methyltransferase from vaccinia virions. Donor and acceptor substrate specificites (1976), J. Biol. Chem., 251, 7313-7321.
[Monroy 1978a] Monroy, G.; Spencer, E.; Hurwitz, J. Purification of mRNA guanylyltransferase from vaccinia virions (1978), J. Biol. Chem., 253, 4481-4489.
[Itho 1987] Itho, N.; Yamada, H.; Kaziro, Y.; Mizumoto, K. Messenger RNA guanylyltransferase from Saccharomyces cerevisiae. Large scale purification, subunit functions, and subcellular localization (1987), J. Biol. Chem., 262, 1989-1995.
[Groner 1978] Groner, Y.; Aviv, H. Methylation and capping of RNA polymerase II primary transcripts by HeLa nuclear homogenates (1978), Biochemistry, 17, 977-982.
[Shuman 1982] Shuman, S.; Hurwitz, J. Capping enzyme (1982), The Enzymes, 3rd. Ed. (Boyer, P. D. , ed. ), 15, 245-265.
[Dunigan 1990] Dunigan, D.D.; Zaitlin, M. Capping of tobacco mosaic virus RNA. Analysis of viral-coded guanylyltransferase-like activity (1990), J. Biol. Chem., 265, 7779-7786.
[Shuman 1990a] Shuman, S. Catalytic activity of vaccinia mRNA capping enzyme subunits coexpressed in Escherichia coli (1990), J. Biol. Chem., 265, 11960-11966.
[Shuman 1990b] Shuman, S.; Morham, S.G. Domain structure of vaccinia virus mRNA capping enzyme. Activity of the Mr 95,000 subunit expressed in Escherichia coli (1990), J. Biol. Chem., 265, 11967-11972.
[Itoh 1984a] Itoh, N.; Mizumoto, K.; Kaziro, Y. Messenger RNA guanylyltransferase from Saccharomyces cerevisiae. I. Purification and subunit structure (1984), J. Biol. Chem., 259, 13923-13929.
[Itoh 1984b] Itoh, N.; Mizumoto, K.; Kaziro, Y. Messenger RNA guanlyltransferase from Saccharomyces cerevisiae. II. Catalytic properties (1984), J. Biol. Chem., 259, 13930-13936.
[Wang 1984] Wang, D.; Shatkin, A.J. Synthesis of Gp4N and Gp3N compounds by guanylyltransferase purified from yeast (1984), Nucleic Acids Res., 12, 2303-2315.
[Itoh 1983] Itoh, N.; Mizumoto, K.; Kaziro, Y. Partial purification and characterization of mRNA guanylyltransferase from Saccharomyces cerevisiae (1983), FEBS Lett., 155, 161-166.
[Nishikawa 1982] Nishikawa, Y.; Chambon, P. Purification of mRNA guanylyltransferase from calf thymus (1982), EMBO J., 1, 485-492.
[Keith 1982] Keith, J.M.; Venkatesan, S.; Gershowitz, A.; Moss, B. Purification and characterization of the messenger ribonucleic acid capping enzyme GTP:RNA guanylyltransferase from wheat germ (1982), Biochemistry, 21, 327-333.
[Venkatesan 1980] Venkatesan, S.; Gershowitz, A.; Moss, B. Purification and characterization of mRNA guanylyltransferase from HeLa cell nuclei (1980), J. Biol. Chem., 255, 2829-2834.
[Vankatesan 1990] Vankatesan, S.; Moss, B. Donor and acceptor specificities of HeLa cell mRNA guanylyltransferase (1990), J. Biol. Chem., 255, 2835-2842.
[Mao 1991] Mao, Z.; Joklik, W.K. Isolation and enzymatic characterization of protein lambda 2, the reovirus guanylyltransferase (1991), Virology, 185, 377-386.
[Monroy 1978b] Monroy, G.; Spencer, E.; Hurwitz, J. Characteristics of reactions catalyzed by purified guanylyltransferase from vaccinia virus (1978), J. Biol. Chem., 253, 4490-4498.
[Fresco 1994] Fresco, L.D.; Buratowski, S. Active site of the mRNA-capping enzyme guanylyltransferase from Saccharomyces cerevisiae: similarity to the nucleotidyl attachment motif of DNA and RNA ligases (1994), Proc. Natl. Acad. Sci. USA, 91, 6624-6628.
[Myette 1996] Myette, J.R.; Niles, E.g. Domain structure of the vaccinia virus mRNA capping enzyme. Expression in Escherichia coli of a subdomain possessing the RNA 5'-triphosphatase and guanylyltransferase activities and a kinetic comparison to the full-size enzyme (1996), J. Biol. Chem., 271, 11936-11944.
[Ho 1998a] Ho, C.K.; Sriskanda, V.; McCracken, S.; Bentley, D.; Schwer, B.; Shuman, S. The guanylyltransferase domain of mammalian mRNA capping enzyme binds to the phosphorylated carboxyl-terminal domain of RNA polymerase II (1998), J. Biol. Chem., 273, 9577-9585.
[Ho 1998b] Ho, C.K.; Schwer, B.; Shuman, S. Genetic, physical, and functional interactions between the triphosphatase and guanylyltransferase components of the yeast mRNA capping apparatus (1998), Mol. Cell. Biol., 18, 5189-5198.
[Martinez-Costas 1998] Martinez-Costas, J.; Sutton, G.; Ramadevi, N.; Roy, P. Guanylyltransferase and RNA 5'-triphosphatase activities of the purified expressed VP4 protein of bluetongue virus (1998), J. Mol. Biol., 280, 859-866.
[Guarino 1998] Guarino, L.A.; Jin, J.; Dong, W. Guanylyltransferase activity of the LEF-4 subunit of baculovirus RNA polymerase (1998), J. Virol., 72, 10003-10010.
[Luongo 2000] Luongo, C.L.; Reinisch, K.M.; Harrison, S.C.; Nibert, M.L. Identification of the guanylyltransferase region and active site in reovirus mRNA capping protein l2 (2000), J. Biol. Chem., 275, 2804-2810.
[Tiggemann 2001] Tiggemann, M.; Jeske, S.; Larsen, M.; Meinhardt, F. Kluyveromyces lactis cytoplasmic plasmid pGKL2: heterologous expression of Orf3p and proof of guanylyltransferase and mRNA-triphosphatase activities (2001), Yeast, 18, 815-825.
[Bougie 2004b] Bougie, I.; Bisaillon, M. The broad spectrum antiviral nucleoside ribavirin as a substrate for a viral RNA capping enzyme (2004), J. Biol. Chem., 279, 22124-22130.
[Hausmann 2005] Hausmann, S.; Altura, M.A.; Witmer, M.; Singer, S.M.; Elmendorf, H.G.; Shuman, S. Yeast-like mRNA capping apparatus in Giardia lamblia (2005), J. Biol. Chem., 280, 12077-12086.
[Jaafar 2005] Jaafar, F.M.; Attoui, H.; Mertens, P.P.C.; de Micco, P.; de Lamballerie, X. Identification and functional analysis of VP3, the guanylyltransferase of Banna virus (genus Seadornavirus, family Reoviridae) (2005), J. Gen. Virol., 86, 1141-1146.
[Takagi 2007] Takagi, Y.; Sindkar, S.; Ekonomidis, D.; Hall, M.P.; Ho, C.K. Trypanosoma brucei encodes a bifunctional capping enzyme essential for cap 4 formation on the spliced leader RNA (2007), J. Biol. Chem., 282, 15995-16005.
[Souliere 2008] Souliere, M.F.; Perreault, J.P.; Bisaillon, M. Kinetic and thermodynamic characterization of the RNA guanylyltransferase reaction (2008), Biochemistry, 47, 3863-3874.
[Benarroch 2008] Benarroch, D.; Smith, P.; Shuman, S. Characterization of a trifunctional mimivirus mRNA capping enzyme and crystal structure of the RNA triphosphatase domain (2008), Structure, 16, 501-512.
[Swift 2012] Swift, R.V.; Ong, C.D.; Amaro, R.E. Magnesium-induced nucleophile activation in the guanylyltransferase mRNA capping enzyme (2012), Biochemistry, 51, 10236-10243.
[Stahla-Beek 2012] Stahla-Beek, H.J.; April, D.G.; Saeedi, B.J.; Hannah, A.M.; Keenan, S.M.; Geiss, B.J. Identification of a novel antiviral inhibitor of the flavivirus guanylyltransferase enzyme (2012), J. Virol., 86, 8730-8739.
[Picard-Jean 2013] Picard-Jean, F.; Bougie, I.; Shuto, S.; Bisaillon, M. The immunosuppressive agent mizoribine monophosphate is an inhibitor of the human RNA capping enzyme (2013), PLoS ONE, 8, e54621.
[Bullard-Feibelman 2016] Bullard-Feibelman, K.M.; Fuller, B.P.; Geiss, B.J. A sensitive and robust high-throughput screening assay for inhibitors of the Chikungunya virus nsP1 capping enzyme (2016), PLoS ONE, 11, e0158923.
[Issur 2013] Issur, M.; Bougie, I.; Despins, S.; Bisaillon, M. Enzymatic synthesis of RNAs capped with nucleotide analogues reveals the molecular basis for substrate selectivity of RNA capping enzyme: impacts on RNA metabolism (2013), PLoS ONE, 8, e75310.
[Hoefer 2016] Hoefer, K.; Li, S.; Abele, F.; Frindert, J.; Schlotthauer, J.; Grawenhoff, J.; Du, J.; Patel, D.; Jaeschke, A. Structure and function of the bacterial decapping enzyme NudC (2016), Nat. Chem. Biol., 12, 730-734 .
[Mullen 2017] Mullen, N.J.; Price, D.H. Hydrogen peroxide yields mechanistic insights into human mRNA capping enzyme function (2017), PLoS ONE, 12, e0186423 .